Text mining of the figure suggests these Homo sapiens genes: 100187907, TLR4, MYD88, GSK3B, IRF3, APC, CD86, CD4, CD28, ICOS

Caption: Recognition, cell signaling, and immunomodulatory pathways triggered by PSA in colonic dendritic cells. PSA is recognized by TLR1/TLR2 dimers that result in NF-kB nuclear translocation and IRF-mediated activation of Type I IFN gene expression and enhanced antigen processing and presentation by increased expression of iNOS, MHC class II molecules, and costimulatory signals mediated by CD86 and ICOSL. In addition, Dectin-1, a C-Type Lectin pattern recognition receptor, contributes with TLR2 in the cell signal activation through the PI3K pathway, resulting in the nuclear phosphorylation and activation of CREB, triggering the expression of anti-inflammatory genes. As a result, naïve CD4+ T cells are activated and differentiated in IL-10-producing immunomodulatory cells with Foxp3, CD39, Tr1 phenotypes that might depend on the inflammatory condition (IBD, asthma, EAE, or other). PSA recognition by TLR4 dimers induces the production of IFN-β with anti-viral activity through a MyD88 and TRIF-dependent pathway. The activation of TLR4/TRIF is dependent on the lipooligosaccharide (LOS) portion of the polysaccharide. CREB, cAMP response element–binding protein; GSK3β, glycogen synthase kinase 3β; IFN, interferon; IL-10, interleukin 10; iNOS, inducible nitric oxide synthase; IRF, interferon regulatory factors; MHC II, major histocompatibility complex class II; MyD88, myeloid differentiation primary response 88; NFkB, nuclear factor-kB; PSA, polysaccharide A; PI3K, phosphoinositide 3-kinase; TLR, toll-like receptor; TRAP, tumor necrosis factor receptor-associated protein. TRIF, TIR domain-containing adapter-inducing interferon-beta.
Paper: Exploring the Gut-Brain Axis for the Control of CNS Inflammatory Demyelination: Immunomodulation by Bacteroides fragilis’ Polysaccharide A. Deniz Erturk-Hasdemir, et al. Front Immunol. 2021;12:662807. PMC8131524, F1
Pathway figure: Exploring the Gut-Brain Axis for the Control of CNS Inflammatory Demyelination: Immunomodulation by Bacteroides fragilis’ Polysaccharide A
